iECO26_1355: Transport; Inner Membrane
Organism: Escherichia coli O26:H11 str. 11368
8 reactions and 1 gene.

1. S-methylmethionine permease (periplasm) (MMETt2pp)
   H+ [periplasm] + S-Methyl-L-methionine [periplasm] -> H+ [cytosol] + S-Methyl-L-methionine [cytosol]

2. L-galactonate transport via proton symport (periplasm) (GALCTNLt2pp)
   L-Galactonate [periplasm] + H+ [periplasm] -> L-Galactonate [cytosol] + H+ [cytosol]

3. Butyrate transport via proton symport, reversible (periplasm) (BUTt2rpp)
   Butyrate (n-C4:0) [periplasm] + H+ [periplasm] <-> Butyrate (n-C4:0) [cytosol] + H+ [cytosol]

4. 5-Dehydro-D-gluconate transport via proton symport, reversible (periplasm) (5DGLCNt2rpp)
   5-Dehydro-D-gluconate [periplasm] + H+ [periplasm] <-> 5-Dehydro-D-gluconate [cytosol] + H+ [cytosol]

5. L-idonate transport via proton symport, reversible (periplasm) (IDONt2rpp), EC 3.6.3
   H+ [periplasm] + L-Idonate [periplasm] <-> H+ [cytosol] + L-Idonate [cytosol]

6. D-allose transport via ABC system (periplasm) (ALLabcpp)
   D-Allose [periplasm] + ATP [cytosol] + H2O [cytosol] -> ADP [cytosol] + D-Allose [cytosol] + H+ [cytosol] + Phosphate [cytosol]

7. Indole transport via proton symport, irreversible (periplasm) (INDOLEt2pp)
   H+ [cytosol] + Indole [cytosol] -> H+ [periplasm] + Indole [periplasm]
   Genes: acrA

8. Acetoacetate transport via proton symport  (periplasm) (ACACt2pp)
   Acetoacetate [periplasm] + H+ [periplasm] <-> Acetoacetate [cytosol] + H+ [cytosol]